# PDZK1
Organism: Homo sapiens

Complexes listed under this subunit:
SLC15A2, PDZK1 [PDB; PDB:6ezi]
PDZK1 x4 [PDB; PDB:2vsp, PDB:4q2p]
PDZK1-NaPiIIa-MAP17 complex: SLC34A2, SLC34A1, PDZK1IP1, PDZK1 [Compleat; PMID 12837682]